A compound

Properties
Formula: C20H28O6
Exact mass: 364.1886
Mol weight: 364.4327

This compound is Cinncassiol C2.
KEGG compound C17642

Cross-references
PubChem: 96023986
ChEBI: 81238
